Targeting the alternative bile acid synthetic pathway for metabolic diseases
Targeting the alternative bile acid synthetic pathway for metabolic diseases. Wei Jia, et al. Protein Cell. 2021 May;12(5):411-425. PMC8106556, F1

The mechanism of activation of alternative pathway by exogenous molecules and endogenous BAs. Oral administration of exogenous molecules suppresses the activity of intestinal BSH enzymes, and causes accumulation of predominantly conjugated non-12-OH BAs. Meanwhile, endogenous conjugated or unconjugated CDCA or UDCA could increase the abundance of non-12-OH BAs directly or indirectly (via enterohepatic circulation). These BAs inhibit intestinal FXR and therefore, downstream FGF15/19-FGFR4 signaling resulting in upregulation of the hepatic BA synthesis genes CYP7A1, CYP8B1, CYP27A1 and CYP7B1 in both classical and alternative pathways. Meanwhile, hepatic FXR expression as well as downstream SHP signaling is increased and the BA synthetic enzymes are inhibited, mainly CYP8B1, in the classical pathway. Ultimately, the combined regulation of intestinal FXR-FGF15 and hepatic FXR-SHP on hepatic BA synthesis results in increased expression of CYP7B1 in the alternative pathway. The metabolites, proteins, and pathways in blue indicate their down-regulation, whereas in red indicate up-regulation after oral treatment of exogenous and endogenous agents

Text mining of the figure suggests these Homo sapiens genes: FGF19, CYP7A1, CYP8B1, FGFR4, BAS, CYP27A1, CYP7B1
Text mining of the figure suggests these Mus musculus genes: Cyp7a1, Cyp8b1, Fgfr4, Bas, Cyp27a1, Cyp7b1, tb
